Glyceraldehyde-3-phosphate dehydrogenase (gene GAP, UniProt P0DB18, HMDBP13196); also called GAPDH, NAD-dependent glyceraldehyde-3-phosphate dehydrogenase, Plasmin receptor, Plasminogen-binding protein

Organism: Streptococcus pyogenes MGAS315
EC: 1.2.1.12
Specific function: Catalyzes the oxidative phosphorylation of glyceraldehyde 3-phosphate (G3P) to 1,3-bisphosphoglycerate (BPG) using the cofactor NAD. The first reaction step involves the formation of a hemiacetal intermediate between G3P and a cysteine residue, and this hemiacetal intermediate is then oxidized to a thioester, with concomitant reduction of NAD to NADH. The reduced NADH is then exchanged with the second NAD, and the thioester is attacked by a nucleophilic inorganic phosphate to produce BPG.
Domains: Gp_dh_C (PF02800), Gp_dh_N (PF00044)

Reactions
reaction R01061 (experimental data)

Associated metabolites
Hemiacetal

Pathways
Biosynthesis of amino acids (map01230); Biosynthesis of secondary metabolites (map01110); Carbon metabolism (map01200); glycolysis; Glycolysis / Gluconeogenesis (map00010); Microbial metabolism in diverse environments (map01120)

Gene Ontology
Biological process: glycolysis; glucose metabolic process
Cellular component: cytoplasm
Molecular function: glyceraldehyde-3-phosphate dehydrogenase (NAD+) (phosphorylating) activity; NADP binding; NAD binding

References
PMID 12122206